Compound: 14-Hydroxyandrosta-1,4-diene-3,17-dione
KEGG compound C15150

Properties:
* Formula: C19H24O3
* Exact mass: 300.1725
* Mol weight: 300.39

Cross-references:
* PubChem: 17396147
* ChEBI: 79668
* J-GLOBAL: J2.793.139A
